YAP1801 (SGD:S000001204)
GO-CAM causal activity model. Organism: Saccharomyces cerevisiae S288C.

Annotated activities:
- YAP1801 has clathrin binding [PMID 9531549]
- YAP1801 acts in endocytosis [PMID 9531549]
Other statements:
- YAP1801 (located in cellular bud neck) [PMID 26928762]
- YAP1801 (located in prospore membrane) [PMID 24390141]